A KEGG ortholog group

## Functional classification
KEGG Orthology (KO) > Not Included in Pathway or Brite > Unclassified: metabolism > Enzymes with EC numbers
Enzymes > 4. Lyases > 4.2  Carbon-oxygen lyases > 4.2.2  Acting on polysaccharides > 4.2.2.24  this ortholog

The ortholog described above: rhamnogalacturonan exolyase
KEGG ortholog K18198
Symbol: yesX
EC: 4.2.2.24

## Genes in model organisms
Bacillus subtilis subsp. subtilis 168: yesX

## Cross-references
CAZy: PL11

## References
Ochiai A et al. Plant cell wall degradation by saprophytic Bacillus subtilis strains: gene clusters responsible for rhamnogalacturonan depolymerization. Appl Environ Microbiol 73:3803-13 (2007) PMID:17449691
